Organism: Homo sapiens
Source: UniProt family, family

Members (4):
- VPS37A, VPS37B, VPS37C, VPS37D

Category: VPS37